Reaction: pyruvate (MNXM23) + Thiols (MNXM683597) + NH4(+) (MNXM729302) = S-Substituted-L-Cysteines (MNXM681270) + H2O (WATER)
Not balanced or not checked.
Compounds:
- pyruvate (MNXM23; chebi:15361), C3H3O3, charge -1, SMILES CC(=O)C(=O)[O-]
- Thiols (MNXM683597; seedM:cpd28262), HS*, charge 0, SMILES [*]S[H]
- NH4(+) (MNXM729302; chebi:28938), H4N, charge 1, SMILES [H][N+]([H])([H])[H]
- S-Substituted-L-Cysteines (MNXM681270; seedM:cpd28141), C3H6NO2S*, charge 0, SMILES [*]SC[C@H]([NH3+])C(=O)[O-]
- H2O (WATER; mnx:WATER), H2O, charge 0, SMILES [H]O[H]

The same reaction in each source database:
- ModelSEED: H2O + S-Substituted-L-Cysteines = NH3 + Pyruvate + Thiols
- ModelSEED: H2O + S-Substituted-L-Cysteines = Pyruvate + NH4+ + Thiols

Names: glutamine transaminase K/cysteine conjugate beta-lyase; CYSTEINE-S-CONJUGATE-BETA-LYASE-RXN.c; L-cysteine-S-conjugate thiol-lyase (deaminating); L-cysteine-S-conjugate thiol-lyase (deaminating, pyruvate-forming); cysteine conjugate beta-lyase; cysteine-S-conjugate beta-lyase
EC numbers: 4.4.1.13 (cysteine-S-conjugate beta-lyase)
Source identifiers: ModelSEED rxn19349, ModelSEED rxn42349
MetaNetX MNXR175380
